Enzyme: cdk1
Species: Xenopus laevis
Database: iPTMnet
Note: the organism is that of the substrates

Substrates (phosphorylation sites) (2):
- cpeb1.L (cytoplasmic polyadenylation element binding protein 1 L homeolog): S138 (UniProt); S210 (UniProt); S248 (UniProt); PMID 11927567
- wee1.S (WEE1 G2 checkpoint kinase S homeolog): T186 (UniProt); PMID 17360425
